Organism: Mus musculus

Ligands in cell-cell communication lists:
- Ghrl (Appetite-regulating hormone): listed by LIANA mouse consensus, NicheNet v1; predicted
- Agt (Angiotensinogen): listed by NicheNet v1; predicted
- Apln (Apelin): listed by NicheNet v1; predicted
- Ccl19 (C-C motif chemokine 19): listed by NicheNet v1; predicted
- Ccl20 (C-C motif chemokine 20): listed by NicheNet v1; predicted
- Ccl21a (C-C motif chemokine 21a): listed by NicheNet v1; predicted
- Ccl25 (C-C motif chemokine 25): listed by NicheNet v1; predicted
- Ccl28 (C-C motif chemokine 28): listed by NicheNet v1; predicted
- Ccl5 (C-C motif chemokine 5): listed by NicheNet v1; predicted
- Cmtm4 (CKLF-like MARVEL transmembrane domain-containing protein 4): listed by NicheNet v1; predicted
- Cort (Cortistatin): listed by NicheNet v1; predicted
- Cxcl1 (Growth-regulated alpha protein): listed by NicheNet v1; predicted
- Cxcl10 (C-X-C motif chemokine 10): listed by NicheNet v1; predicted
- Cxcl11 (C-X-C motif chemokine 11): listed by NicheNet v1; predicted
- Cxcl12 (Stromal cell-derived factor 1): listed by NicheNet v1; predicted
- Cxcl13 (C-X-C motif chemokine 13): listed by NicheNet v1; predicted
- Cxcl16 (C-X-C motif chemokine 16): listed by NicheNet v1; predicted
- Cxcl2 (C-X-C motif chemokine 2): listed by NicheNet v1; predicted
- Cxcl5 (C-X-C motif chemokine 5): listed by NicheNet v1; predicted
- Cxcl9 (C-X-C motif chemokine 9): listed by NicheNet v1; predicted
- Gal (Galanin peptides): listed by NicheNet v1; predicted
- Gm13306: listed by NicheNet v1; predicted
- Hc: listed by NicheNet v1; predicted
- Insl5 (Insulin-like peptide INSL5): listed by NicheNet v1; predicted
- Npy (Pro-neuropeptide Y): listed by NicheNet v1; predicted
- PGE2 (made or released through Ptges): listed by CellChatDB v2; Prostaglandin signalling; non-protein signaling; PMID 34949672, 21508345
- PGE2 (made or released through Ptges2): listed by CellChatDB v2; Prostaglandin signalling; non-protein signaling; PMID 34949672, 21508345
- PGE2 (made or released through Ptges3): listed by CellChatDB v2; Prostaglandin signalling; non-protein signaling; PMID 34949672, 21508345
- Pdyn (Proenkephalin-B): listed by NicheNet v1; predicted
- Penk (Proenkephalin-A): listed by NicheNet v1; predicted
- Pf4 (Platelet factor 4): listed by NicheNet v1; predicted
- Pik3cb (Phosphatidylinositol 4,5-bisphosphate 3-kinase catalytic subunit beta isoform): listed by NicheNet v1; predicted
- Pmch (Pro-MCH): listed by NicheNet v1; predicted
- Pnoc (Prepronociceptin): listed by NicheNet v1; predicted
- Pomc (Pro-opiomelanocortin): listed by NicheNet v1; predicted
- Ppbp: listed by NicheNet v1; predicted
- Ppy (Pancreatic polypeptide prohormone): listed by NicheNet v1; predicted
- Prostaglandin E2: listed by MEBOCOST; metabolite receptor
- Ptgs2 (Prostaglandin G/H synthase 2): listed by CellTalkDB; PMID 22915243, 15925391, 21311040
- Pyy (Peptide YY): listed by NicheNet v1; predicted
- Rln3 (Relaxin-3): listed by NicheNet v1; predicted
- Saa1 (Serum amyloid A-1 protein): listed by NicheNet v1; predicted
- Sst (Somatostatin): listed by NicheNet v1; predicted

Receptor: Ptger3
Protein name: Prostaglandin E2 receptor EP3 subtype